Organism: Homo sapiens
Source: CellChatDB v2

Ligand -> receptor pairs (+ joins subunits):
1. LTA -> TNFRSF1A (secreted signaling; KEGG: hsa04060)
2. LTA -> TNFRSF1B (secreted signaling; KEGG: hsa04060)
3. LTA -> TNFRSF14 (secreted signaling; KEGG: hsa04060)
4. LTA+LTB -> LTBR (secreted signaling; PMID 24248355)

Ligand-side genes: LTA (Lymphotoxin-alpha); LTB (Lymphotoxin-beta)
Receptor genes: LTBR (Tumor necrosis factor receptor superfamily member 3); TNFRSF14 (Tumor necrosis factor receptor superfamily member 14); TNFRSF1A (Tumor necrosis factor receptor superfamily member 1A); TNFRSF1B (Tumor necrosis factor receptor superfamily member 1B)

Signalling family: LT signalling